Methylmercury Compounds
Drosophila melanogaster, Comparative Toxicogenomics Database, MeSH D008767

Methylmercury Compounds results in decreased expression of mRNA:
- 7B2, Ance-5, AstC, b6, cac, Cbp53E, Ccn, Ccp84Ac, Ccp84Ag, clt, Coq7, Cralbp, Dhfr, dyl, Eaat1, Eip63F-1, Fbp1, Frq1, Gs1l, Jon65Aiii, Mf, Mhc, nAChRalpha5, Obp83g, Obp99b, Osi14, Osi15, Osi18, Osi19, Osi2, Osi20, Osi9, Peritrophin-A, Phk-3, Prm, Prx6a, Rab3-GEF, rdgC, Rev1, rsh, slbo, Timp, TpnC25D, Try29F, Tsp29Fa, Tsp29Fb, TwdlT, Uch, Ugt37B1, yellow-h (PMID 18367466)
- Cyp12c1, Cyp18a1, Cyp310a1, Cyp4ac1, Cyp4d1, Cyp4e1, Cyp6a13, Cyp6g1, Cyp6g2 (PMID 22699155)

Methylmercury Compounds results in increased expression of mRNA:
- BobA, Brd, E(spl)m3-HLH, E(spl)mdelta-HLH, E(spl)mgamma-HLH (PMID 18367466)

Interactions in context:
- CYP6G1 protein results in decreased susceptibility to Methylmercury Compounds (PMID 22699155)
- MRP gene mutant form results in increased susceptibility to Methylmercury Compounds (PMID 24863968)

Effects on cell and tissue processes:
- Methylmercury Compounds results in increased negative regulation of eclosion (PMID 24863968)
- Methylmercury Compounds results in decreased neuron migration, in Embryo, Nonmammalian, Neurons (PMID 19409416)
- Methylmercury Compounds results in decreased neuron migration, in Embryo, Nonmammalian, Neuroglia (PMID 19409416)
- Methylmercury Compounds results in decreased neuron projection development, in Embryo, Nonmammalian, Neurons (PMID 19409416)
